A biochemical reaction

[Equation]
Chitin + n H2O <=> Chitosan + n Acetate

[Compounds]
H2O (C00001, H2O)
Acetate (C00033, C2H4O2)
Chitin (C00461, (C8H13NO5)n)
Chitosan (C00734, C12H24N2O9(C6H11NO4)n)

[Substrate-product pairs]
Chitin / Chitosan (RC00166)
Acetate / Chitin (RC00300)

[Pathways]
Amino sugar and nucleotide sugar metabolism (map00520)
Metabolic pathways (map01100)

This reaction is chitin amidohydrolase.
KEGG reaction R02333

[Enzymes]
chitin deacetylase (EC 3.5.1.41)

[Orthologs]
chitin deacetylase (K01452): budding yeast CDA1, CDA2

[Comment]
Acetylation is non specific.
Same as: R06241

[Cross-references]
RHEA: 10467
